Polyunsaturated fatty acid biosynthesis in Chlamydomonas reinhardtii (Chlamydomonas smithii)

Class: Lipid metabolism

Member: Acyl-lipid omega-13 desaturase, gene DES, UniProt Q2HWK7, EC 1.14.19.12
  a (9Z,12Z)-octadecadienoyl-containing glycerolipid + 2 Fe(II)-[cytochrome b5] + O2 + 2 H(+) = a (5Z,9Z,12Z)-octadecatrienoyl-containing glycerolipid + 2 Fe(III)-[cytochrome b5] + 2 H2O [RHEA:46236] PMID:16267098
  (9Z,12Z,15Z)-octadecatrienoyl-containing glycerolipid + 2 Fe(II)-[cytochrome b5] + O2 + 2 H(+) = a (5Z,9Z,12Z,15Z)-octadecatetraenoyl-containing glycerolipid + 2 Fe(III)-[cytochrome b5] + 2 H2O [RHEA:38039] PMID:16267098
  Location: Membrane; Multi-pass membrane protein
  Function: Front-end desaturase having a omega-13 desaturase activity for omega-9 unsaturated C18/C20 fatty acids. Strong substrate preferences for linoleic acid and alpha-linolenic acid for the production of pinolenic and coniferonic acids respectively. No desaturase activity for dihomo gamma-linolenic acid and eicosatertraenoic acid.
  Evidence for the pathway: curator inference
